GATA3 (GATA binding protein 3)
Signalling relations curated in SPIKE. Organism: Homo sapiens.

Upstream: SIX1 activates (+) GATA3 by dephosphorylation [Zheng 2003, PMID 12874121]
Upstream: MYB activates (+) GATA3 by transcription regulation [Maurice 2007, PMID 17641686]
Upstream: STAT6 activates (+) GATA3 by translational regulation [Murray 2007, PMID 17312100]
Upstream: PAX8 regulates (effect not stated) GATA3 by transcription regulation [Grote 2006, PMID 16319112]
Upstream: ESR1 activates (+) GATA3 by transcription regulation [Hoch 1999, PMID 10096242]
Downstream: GATA3 activates (+) FGF10 [Lillev?li 2006, PMID 16806848]
Downstream: GATA3 activates (+) IL10 by transcription regulation [Saraiva 2010, PMID 20154735]
Interacts with: LMO2 (IP) [PMID 16189514]; ETS1 (IP) [PMID 16189514]; HHEX [PMID 15016828]; ETS2 (IP) [PMID 16189514]; NEUROD1 [PMID 15003631]